Oxygen
Caenorhabditis elegans, Comparative Toxicogenomics Database, MeSH D010100

Oxygen deficiency results in increased expression of mRNA:
- hsp-16.1 (PMID 23229554)

Interactions in context:
- CNB-1 protein affects the reaction [Oxygen deficiency results in increased expression of HSP-16.1 mRNA] (PMID 23229554)
- HDA-1 protein affects the reaction [Oxygen deficiency results in increased expression of HSP-16.1 mRNA] (PMID 23229554)
- HIS-26 protein affects the reaction [Oxygen deficiency results in increased expression of HSP-16.1 mRNA] (PMID 23229554)
- HIS-38 protein affects the reaction [Oxygen deficiency results in increased expression of HSP-16.1 mRNA] (PMID 23229554)
- HIS-64 protein affects the reaction [Oxygen deficiency results in increased expression of HSP-16.1 mRNA] (PMID 23229554)
- HIS-67 protein affects the reaction [Oxygen deficiency results in increased expression of HSP-16.1 mRNA] (PMID 23229554)
- HMG-1.2 protein affects the reaction [Oxygen deficiency results in increased expression of HSP-16.1 mRNA] (PMID 23229554)
- Oxygen deficiency promotes the reaction [HMG-1.2 protein binds to HSP-16.1 promoter] (PMID 23229554)
- Egtazic Acid inhibits the reaction [Oxygen deficiency results in increased expression of HSP-16.1 mRNA] (PMID 23229554)
- ISW-1 protein affects the reaction [Oxygen deficiency results in increased expression of HSP-16.1 mRNA] (PMID 23229554)
- NURF-1 protein affects the reaction [Oxygen deficiency results in increased expression of HSP-16.1 mRNA] (PMID 23229554)
- TAX-6 protein affects the reaction [Oxygen deficiency results in increased expression of HSP-16.1 mRNA] (PMID 23229554)
- MEV-1 gene mutant form results in increased susceptibility to Oxygen (PMID 11237107, 12470895)
- Ascorbic Acid inhibits the reaction [SDHB-1 gene mutant form results in increased susceptibility to Oxygen] (PMID 19233206)
- SDHB-1 gene mutant form results in increased susceptibility to Oxygen (PMID 19233206)
